Candidate Homo sapiens genes, from OCR of the figure and alias matching: CTNNB1, JAG1, BMI1, ZEB2, ZEB1, MAML2, MAML3, CDH1

Caption: Targeting of the genes and pathways for stem cell maintenance by miR-200 family miRNAs. Expression of the miR-200 family miRNAs is downregulated in the breast CSCs and normal mammary stem/progenitor cells, and is upregulated in the more differentiated counterparts. The miR-200 family miRNAs are involved in the regulation stem cell functions by targeting the genes and pathways important for stem cell maintenance, such as self-renewal factor Bmi-1, the apoptosis signaling pathway, the canonical Wnt signaling pathway, EMT and the Notch signaling pathway.
Paper: MicroRNA Regulation of Human Breast Cancer Stem Cells. Yohei Shimono, et al. J Clin Med. 2016 Jan;5(1):2. PMC4730127, F3
Pathway figure: Targeting of the genes and pathways for stem cell maintenance by miR-200 family miRNAs
